adenosine ribonucleotides de novo biosynthesis

Organisms with evidence: Arabidopsis thaliana, Escherichia coli str. K-12 substr. MG1655, Saccharomyces cerevisiae, Methanocaldococcus jannaschii, Homo sapiens
Source: MetaCyc

Identifier: PWY-7219
Pathway class: Purine Riboucleotide De Novo Biosynthesis
Part of: superpathway of adenosine nucleotides de novo biosynthesis II; superpathway of purine nucleotide salvage; superpathway of adenosine nucleotides de novo biosynthesis I; superpathway of purine nucleotides de novo biosynthesis I
Linked pathways: IMP -> Inosine-5'-phosphate Biosynthesis; L-aspartate -> L-aspartate biosynthesis; ADP -> ATP biosynthesis -> adenosine deoxyribonucleotides de novo biosynthesis I
Expected taxonomic range: Eukaryota; Archaea; Bacteria

Steps:
1. L-aspartate + IMP + GTP => adenylo-succinate + phosphate + GDP + 2 H+ (EC 6.3.4.4; ADENYLOSUCCINATE-SYNTHASE-RXN)
   enzyme: adenylosuccinate synthase [Arabidopsis thaliana], encoded by PURA (At3g57610)
   enzyme: adenylosuccinate synthetase [Escherichia coli], encoded by purA (b4177); cofactors: Mg2+; inhibited by ppGp (competitive), Zn2+, ppGpp (competitive); located in cytosol
   enzyme: adenylosuccinate synthetase [Saccharomyces cerevisiae], encoded by ade12 (YNL220W); cofactors: Mg2+; inhibited by ATP, ADP, GMP (competitive), hydroxylamine (competitive), GDP (competitive), Mn2+, chloride, Zn2+, AMP
2. adenylo-succinate => AMP + fumarate (EC 4.3.2.2; AMPSYN-RXN)
   enzyme: adenylosuccinate lyase [Methanocaldococcus jannaschii], encoded by MJ0929
   enzyme: adenylosuccinate lyase [Saccharomyces cerevisiae], encoded by ade13 (YLR359W)
   enzyme: adenylosuccinate lyase [Homo sapiens], encoded by ADSL (P30566)
   enzyme: adenylosuccinate lyase [Escherichia coli], encoded by purB (b1131); located in cytosol
3. ATP + AMP <=> 2 ADP (EC 2.7.4.3; ADENYL-KIN-RXN)
   enzyme: AMP kinase [Homo sapiens], encoded by AK5 (Q9Y6K8); located in cytosol
   enzyme: AMP kinase, gene not recorded (protein adenylate kinase)
   enzyme: adenylate kinase [Escherichia coli], encoded by adk (b0474); cofactors: Mg2+; activated by Mg2+; inhibited by 3'-O-(4-benzoyl)-benzoic-adenosine 5'-triphosphate (competitive), P1,P5-bis(5'-adenosyl) pentaphosphate, PTSH-PHOSPHORYLATED (allosteric); located in cytosol
   enzyme: AMP kinase [Saccharomyces cerevisiae], encoded by ADK1 (YDR226W); cofactors: Mg2+; located in cytosol
   enzyme: adenylate kinase [Arabidopsis thaliana], encoded by AAK6

Genes (11): PURA, purA, ade12, MJ0929, ade13, ADSL, purB, AK5, adk, ADK1, AAK6
